Regulon: BirA regulon
Species: Macrococcus caseolyticus JCSC5402
Database: RegPrecise 3
Biological process: Biotin biosynthesis
Effector: Biotin
Regulator family: BirA
Regulator locus tag: MCCL_1104
Regulog: BirA - Staphylococcaceae
Regulator type: Transcription factor
Regulation mode: repressor
Size: 2 genes in 2 operons
Method: comparative genomics reconstruction; positions are relative to the first gene's start codon

Regulated operons:
- bioY. Site: ATTGTTAACTTTTTGTACTAAAAGGTTAACGAA at -75 (score 6.7). Genes: bioY (MCCL_0134): biotin transporter BioY.
- bioB. Site: ATTGTTAACTTATATTCAAAATTAGTTTACAAT at -76 (score 6.8). Genes: bioB (MCCL_0376): biotin synthase.
